RECQL (RecQ protein-like (DNA helicase Q1-like))
Signalling relations curated in SPIKE. Organism: Homo sapiens.

- Member of: RecQ-like helicases (family)
- Upstream: RPA activates (+) RECQL by physical interaction [Cui 2004, PMID 15096578]
- Interacts with: KPNA4 [PMID 9168958]; RPA (IP) [PMID 15096578]; KPNA2 (Y2H) [PMID 9168958]; RPA1 (IP) [PMID 15096578]